The Membrane Contact Site (MCS) Family (TC 1.R.1)
=================================================

Transporter Classification Database family. Class 1: Channels/Pores; subclass 1.R: . Superfamily: AAA-ATPase Superfamily. 6 transport systems.

1.R.1.1.1  Membrane Contact Site (MCS). Functions include lipid and ion transport between organelles as well as organelle positioning and division (Wu et al. 2018). Constituents include: Seipin, 398 aas and 2 - 4 TMSs, Q96G97. Protrudin, 411 aas and 4 - 5 TMSs, Q5T4F4. Spastin (SPAST, ADPSP, FSP2, SPG4), 616 aas, 1 N-terminal TMS, Q9UBP0. Vesicle-associated membrane protein-associated protein A, (VAPA, VAP33), 249 aas, 1 C-terninal TMS, a member of TC family 9.B.17), Q9P0L0. Vesicle-associated membane protein associated, VAPB/C (see TC 9.B.17.1.1), 243 aas and 1 C-terminal TMS, O95292. Dynamin 2 (Dyn2, Dnm2) GTPase, 870 aas, 1 TMS, see TC# 8.A.34.1.4, P50570. Mitofusin 2 (Mfn2, CPRP1) GTPase, 757 aas, 0 - 2 TMSs, (see TC# 1.N.6.1.2), O95140. Acyl-CoA binding domain-containing protein 5, ACBD5, 534 aas, 1 C-terminal TMS, Q5T8D3. Mitofusin; Its heptad repeat domain 1 has membrane destabilization function in mitochondrial fusion (Daste et al. 2018). PDZ domain-containing protein 8, PDZD8, of 1154 aas, a molecular tethering protein that connects ER and mitochondria membranes and is a shared component of at least two distinct MCSs (Hirabayashi et al. 2017; Elbaz-Alon et al. 2020). Mfn2 regulates mitochondria and mitochondria-associated endoplasmic reticulum membrane function in neurodegeneration induced by repeated sevoflurane exposure (Zhu et al. 2024).
Example: Membrane contact site (MCS) of Homo sapiens
Substrates: lipid
Proteins: BSCL2 (Q96G97) - Seipin - Homo sapiens (Human) - 2 TMS; ZFYVE27 (Q5T4F4) - Protrudin - Homo sapiens (Human) - 5 TMS; SPAST (Q9UBP0) - Spastin - Homo sapiens (Human) - 1 TMS; VAPA (Q9P0L0) - Vesicle-associated membrane protein-associated protein A - Homo sapiens (Human) - 1 TMS; VAPB (O95292) - Vesicle-associated membrane protein-associated protein B/C - Homo sapiens (Human) - 2 TMS - Cell membrane / Single-pass type IV membrane protein; DNM2 (P50570) - Dynamin-2 - Homo sapiens (Human) - 1 TMS; MFN2 (O95140) - Mitofusin-2 - Homo sapiens (Human) - Mitochondrion outer membrane / Multi-pass membrane protein; ACBD5 (Q5T8D3) - Acyl-CoA-binding domain-containing protein 5 - Homo sapiens (Human) - 1 TMS - Peroxisome membrane / Single-pass membrane protein; MIGA2 (Q7L4E1) - Mitoguardin 2 - Homo sapiens (Human) - 1 TMS - Mitochondrion outer membrane / Multi-pass membrane protein; PDZD8 (Q8NEN9) - PDZ domain-containing protein 8 - Homo sapiens (Human) - 1 TMS - Endoplasmic reticulum membrane / Single-pass membrane protein
Structures: 2MDK, 3IKK, 6JFK, 6JFL, 6JFM, 2YS1, 1X4U, 3FLV, 6DS5, 2RR3, 3EAB, 3VFD, 5Z6Q, 5Z6R, 6PEK, 6PEN
OMIM: 182980, 605704, 608627, 601152, 608507, 609260
PMIDs: 9920726, 10931946, 12975309, 11780052, 15489334, 12665801, 16227268, 17081983, 16565220, 19007248, 18669648, 19413330, 19608861, 15372378, 12598526, 15322553, 9039502, 14702039, 16710414, 17974005, 11181170, 11950885, 12499352, 12759376, 15064763, 15549395, 16437557
Pfam: PF00635, PF00350, PF04799

1.R.1.1.2  ATPase family AAA domain-containing protein 1 isoform 1, Msp1 or ATAD1, is a P5A-ATPase of 361 aas and 1 N-terminal TMS. It is a conserved eukaryotic AAA+ ATPase localized to the outer mitochondrial membrane, where it may extract mislocalized tail-anchored proteins (McKenna et al. 2020). Msp1's ATPase activity depends on its hexameric state. Castanzo et al. 2020 showed that Msp1 is a robust bidirectional protein translocase that is able to unfold diverse substrates by processive threading through its central pore. This unfoldase activity is inhibited by Pex3, a membrane protein proposed to regulate Msp1 at the peroxisome surface (Castanzo et al. 2020). This P5A-ATPase belongs to a eukaryotic-specific subfamily of P-type ATPases with previously unknown substrate specificity (McKenna et al. 2020). It interacts directly with mitochondrial tail-anchored proteins (McKenna et al. 2020). Msp1 (ATAD1 in mammals, also referred to as Thorase), can be found in the outer mitochondrial membrane and in peroxysomes as well as the ER (Dederer and Lemberg 2021). Structures of Spf1 (TC# 3.A.3.10.3) and this dismutase reveal how they remove mislocalized TA proteins from the ER and outer mitochondrial membranes, respectively (Sinning and McDowell 2022).
Example: Msp1 of Homo sapiens
Protein: NP_001308896.1 - ATPase family AAA domain-containing protein 1 isoform 1 - Homo sapiens - 1 TMS

1.R.1.1.3  Outer mitochondrial transmembrane helix translocase, MSP1, of 362 aas and 1 N-terminal TMS. It is required to remove mislocalized tail-anchored transmembrane proteins in mitochondria (Li et al. 2019; Matsumoto et al. 2019). Its structure indicates how this is accomplished (Sinning and McDowell 2022; McDowell et al. 2023).
Example: MSP1 of Saccharomyces cerevisiae
Substrates: protein
Protein: MSP1 (P28737) - Outer mitochondrial transmembrane helix translocase - Saccharomyces cerevisiae (strain ATCC 204508 / S288c) (Baker's yeast) - Mitochondrion outer membrane / Single-pass membrane protein

1.R.1.1.4  Atad3 of Symbiodinium natans of 870 aas and up to 5 TMSs, about equally spaced throughout the length of the protein. ATPase family AAA domain containing protein 3, commonly known as ATAD3, is a versatile mitochondrial protein that is involved in a large number of pathways. ATAD3 is a transmembrane protein that spans both the inner mitochondrial membrane and outer mitochondrial membrane. It, therefore, functions as a connecting link between the mitochondrial lumen and the endoplasmic reticulum, facilitating their cross-talk. ATAD3 contains an N-terminal domain which is amphipathic in nature and is inserted into the membranous space of the mitochondria, while the C-terminal domain is present towards the lumen of the mitochondria and contains the ATPase domain. ATAD3 is known to be involved in mitochondrial biogenesis, cholesterol transport, hormone synthesis, apoptosis and several other pathways. It has also been implicated to be involved in cancer and many neurological disorders making it an interesting target for extensive studies. Goel and Kumar 2024 provided an updated comprehensive account of the role of ATAD3 in the mitochondria especially in lipid transport, mitochondrial-endoplasmic reticulum interactions, cancer and inhibition of mitophagy.
Example: ATAD3 of Symbiodinium natans
Protein: CAE7420488.1 - atad3 - Symbiodinium natans - 1 TMS

1.R.1.1.5  ATAD3 of Homo sapiens of 648 aas and possibly 2 TMS at residue 250 and at the C-terminus of the protein.
Example: ATAD3 of Homo sapiens
Protein: NP_114127.3 - ATPase family AAA domain-containing protein 3B isoform AAA-TOB3l - Homo sapiens - 1 TMS

1.R.1.1.6  Acyl-CoA binding protein, AcbdA, which in Homo sapiens, acts as the peroxisome receptor for pexophagy but is dispensable for aggrephagy and nonselective autophagy. It binds medium- and long-chain acyl-CoA esters (Nazarko et al. 2014). In Aspergillus nidulans, the Acyl-CoA binding protein AcbdA is required for peroxisome hitchhiking on early endosomes (Driscoll et al. 2025).
Example: AcbdA in Aspergillus nidulans
Substrates: acyl-CoA
Protein: KAL4768564.1 - acyl CoA binding protein-domain-containing protein - Aspergillus nidulans var. acristatus - 1 TMS